A lipid-related gene of Drosophila melanogaster (LIPID MAPS Proteome Database).

Reactome pathways: Hedgehog ligand biogenesis; Processing-defective Hh variants abrogate ligand secretion; Release of Hh-Np from the secreting cell; Signaling by Hedgehog
GO function: hedgehog receptor activity (IEA)
GO process: exocytosis (TAS); multicellular organismal development (IEA); pole cell migration (IGI); smoothened signaling pathway (IMP)
GO component: integral component of membrane (ISS); membrane (NAS)
Domains: Patched; Sterol-sensing domain

This is disp, dispatched (Drosophila melanogaster).